Target: PPM1G
Organism: Homo sapiens
Identifier: O15355
Protein name: Protein phosphatase 1G

Regulation collected from pathway and interaction resources:
- ATM (Serine-protein kinase ATM) activates PPM1G [PhosphoSite, SIGNOR, SPIKE, iPTMnet; PMID 26324325, 17525332]
- ATR (Serine/threonine-protein kinase ATR) acts on PPM1G [SPIKE; PMID 18077418]
- Phosphorylation at Ser183 by ATM [PhosphoSite, SIGNOR; PMID 26324325]
- Binding partners, no direction known: LRPAP1 [HPRD, SPIKE; PMID 16169070]; MTNR1B [HINT, HPRD, SPIKE; PMID 17215244, 26514267, 17145710]; XRCC5 [HINT, IntAct; PMID 28330616, 35271311]; XRCC6 [HINT, IntAct; PMID 28330616, 35271311]

Intercellular roles and location: intracellular